Caption: Schematic diagram showing the hypothetical effects of CME on the PI3K-Akt-mTOR/signaling pathway and apoptosis in CNE-1 cells
Paper: Centipeda minima (Ebushicao) extract inhibits PI3K-Akt-mTOR signaling in nasopharyngeal carcinoma CNE-1 cells. Yu-qing Guo, et al. Chin Med. 2015;10:26. PMC4575463, Fig. 7
Pathway figure: Schematic diagram showing the hypothetical effects of CME on the PI3K-Akt-mTOR/signaling pathway and apoptosis in CNE-1 cells
